Organism: Homo sapiens

Regulation collected from pathway and interaction resources:
1. E2F4 (Transcription factor E2F4) regulates transcription of [this gene product] [HTRIdb; PMID 17531812]

Intercellular roles and location: cell surface, intracellular, ion channel, plasma membrane, tight junction, transmembrane, transporter

Target: CLDN10
Identifier: P78369
Protein name: Claudin-10